LXRs regulate gene expression linked to lipogenesis

Organism: Homo sapiens
Source: Reactome R-HSA-9029558

The liver X receptor α (LXRα or NR1H3) and LXRβ (NR1H2) are nuclear receptors that are activated by endogenous oxidized derivatives of cholesterol known as oxysterols (Janowski BA et al. 1999; Jakobsson T et al. 2012). NR1H2 and NR1H3 act as whole-body cholesterol sensors and their activation results in a net elimination of cholesterol from the body and amelioration of the plasma lipoprotein profile by mobilizing cholesterol from the periphery (Venkateswaran A et al. 2000; Repa JJ et al. 2000a; Ishibashi M et al. 2013). NR1H3 (LXRα) and NR1H2 (LXRβ) also contribute to lowering of whole-body cholesterol levels by shifting acetyl-CoA units from cholesterol de novo biosynthesis to fatty acid synthesis. NR1H2 or 3-induced hepatic lipogenesis in rodents and humans is mediated by direct upregulation of sterol regulatory element-binding protein 1 (SREBF1), the main regulator of hepatic lipogenesis that controls the transcription of genes involved in fatty acid biosynthesis (Schultz JR et al. 2000). NR1H2 & NR1H3 may activate lipogenic gene transcription directly by biding LXR responsive element (LXRE) found in the promoter regions of several genes, such as fatty acid synthase (FAS or FASN) and stearoyl-CoA desaturase 1 (SCD1) (Repa JJ et al. 2000b; Yoshikawa T et al. 2001; Joseph SB et al. 2002; Chu K et al. 2006). Mice carrying a targeted disruption in the NR1H3 (LXRα) gene were deficient in expression of FAS, SCD1, ACC, and SREBF1 (Peet DJ et al. 1998). Mice ablated of both NR1H3 and NR1H2 showed defective hepatic lipid metabolism decreasing lipogenesis by 80% and were resistant to obesity (Repa JJ et al. 2000; Kalaany NY et al. 2005; Beaven SW et al. 2013). Further, the administration of the synthetic NR1H2 or NR1H3 ligands to mice triggered induction of the lipogenic pathway and raised plasma triglyceride levels (Schultz JR et al. 2000). These studies demonstrate the role of NR1H3 (LXRα) and NR1H2 (LXRβ) in the control of lipogenesis.
PMID: 16943421, 16054068, 17684114, 22541735, 23823481, 10968783, 9630215, 11090131, 11035776, 11287605, 11790787, 9874807, 23313547, 16298468, 11090130

Part of: LXR-mediated signaling

Steps in order:

(1) LXR, NRIP1 bind the FASN gene
Equation: LXR:RXR + LXR ligand + NRIP1 + FASN gene => NRIP1:LXR:RXR:LXR ligand:FASN gene
Takes place in: nucleoplasm
Fatty acid synthase (FAS or FASN) is a central enzyme in de novo lipogenesis and an established target of the sterol regulatory element-binding transcription factor 1 (SREBP1 or SREBF1) pathway. FASN is also induced by agonists of liver X receptor α (LXRα) and LXRβ (also known as NR1H3 and NR1H2, respectively) in various mammalian cells including human monocyte-like THP-1 and hepatocellular carcinoma HepG2 cell lines (Joseph SB et al. 2002; Matsukuma KE et al. 2007). Transient transfection assays showed that sequences located between −700 and −150 bp as well as between −135 and +67 in the FASN promoter mediated the response to NR1H3 and NR1H2 and their synthetic ligands when HepG2 cells were transfected with luciferase reporter constructs containing the rat FAS promoter or a series of 5' deletions in the rat FAS promoter along with expression vectors for NR1H3 and RXRα or NR1H2 and RXRα (Joseph SB et al. 2002). Further, the vast majority of the NR1H2, NR1H3 response was conferred by the sequence between −700 and −150 bp when Hep2G cells were cultured in the presence of high levels of cholesterol or 25-hydroxycholesterol (25-HC), conditions known to suppress SREBP cleavage thus reducing the concentration of nuclear SREBPs to undetectable levels (Joseph SB et al. 2002). A sequence analysis showed that in addition to tandem SREBP sites between −71 and +54, the FASN promoter contains a high affinity LXR response element (LXRE) containing a variant direct-repeat-4 (DR4) motif (between −669 and −655 bp in the rat promoter) that is conserved in diverse animal species including chicken, rat, and humans (Joseph SB et al. 2002). The LXRE and SREBP binding sites independently conferred NR1H3 responsiveness on the FAS promoter, and maximal induction required both SREBP and NR1H3 transcription factors. Gel mobility shift analysis using in vitro translated NR1H3 and RXRα proteins and radiolabeled oligonucleotides confirmed that FASN LXRE binds NR1H3:RXR heterodimers (Joseph SB et al. 2002). These results suggest that NR1H3 regulate FASN expression through direct interaction with an upstream LXRE sequence in the region of FASN promoter as well as indirectly by inducing SREBP1c expression involving sequences between −135 and +67 bp (Joseph SB et al. 2002). Nuclear receptor-interacting protein 1 (NRIP1, also known as receptor-interacting protein 140 (RIP140)) was found to bind directly to the FAS gene promoter in the vicinity of the LXRE and functioned as a positive cofactor for the NR1H2 or NR1H3 - regulated expression of FASN gene in human liver HuH7 cells (Herzog B et al. 2007).
Where:
  LXR:RXR = any of NR1H2:RXRA, NR1H3:RXRB, NR1H3:RXRA
  NR1H2:RXRA = complex of RXRA, NR1H2
  NR1H3:RXRB = complex of RXRB, NR1H3
  NR1H3:RXRA = complex of RXRA, NR1H3
  LXR ligand = any of 24(S),25-EC, 22R-hydroxycholesterol, Cerebrosterol, 27-OH-CHOL
  24(S),25-EC = 24(S),25-epoxycholesterol
  22R-hydroxycholesterol = (22R)-22-hydroxycholesterol
  Cerebrosterol = (24S)-24-hydroxycholesterol
  27-OH-CHOL = (25R)-cholest-5-ene-3beta,26-diol
  NRIP1:LXR:RXR:LXR ligand:FASN gene = complex of LXR:RXR, LXR ligand, NRIP1, FASN gene
PMID: 17684114, 11790787, 17522048
Leads to: step 2

(2) Expression of FASN regulated by NR1H2 or NR1H3
Equation: FASN gene [nucleoplasm] => FASN [cytosol]
Activated by: NRIP1:LXR:RXR:LXR ligand:FASN gene [nucleoplasm]
The fatty acid synthase (FAS or FASN) gene is transcribed to yield mRNA and the mRNA is translated to yield protein. FASN is a central enzyme in de novo lipogenesis. Expression of FASN gene is regulated by the sterol regulatory element-binding transcription factor 1 (SREBP1 or SREBF1) pathway. The FASN promoter was found to be a target for a direct regulation by liver X receptor α (LXRα) and LXRβ (also known as NR1H3 and NR1H2, respectively) (Joseph SB et al. 2002). Agonists of NR1H2 or NR1H3 induced expression of FASN in various mammalian cells including human monocyte-like THP-1 and hepatocellular carcinoma HepG2 cell lines (Joseph SB et al. 2002; Matsukuma KE et al. 2007). In vivo studies showed that mice carrying a targeted disruption in the NR1H3 (LXRα) gene were deficient in expression of FAS, SCD1, and SREBF1 (Peet DJ et al. 1998). The administration of T0901317, a synthetic agonist of NR1H2, NR1H3 upregulated FASN gene expression in both diabetic db/db and nondiabetic C57BLKS mice (Chisholm JW et al. 2003). It also resulted in a more severe hypertriacylglycerolemia and hepatic triacylglycerol accumulation in the db/db diabetic than observed in nondiabetic mice (Chisholm JW et al. 2003). Consistent with in vivo studies, treating HepG2 cells with T0901317 induced lipid accumulation and the expression of lipogenic genes such as FAS, SCD1, and SREBP1c (Li M et al. 2016).
PMID: 9630215, 12923232, 27121981, 11790787, 17684114, 17522048

(3) NR1H2 or NR1H3, NRIP1 bind the SREBF1 gene
Equation: SREBF1 gene + LXR:RXR + LXR ligand + NRIP1 => NRIP1:NR1H2,3:RXR:NR1H2,3 ligand:SREBF1 gene
Takes place in: nucleoplasm
The oxysterol receptors liver X receptor alpha (LXRα, NR1H3) and LXRβ (NR1H2) were reported to mediate hepatic lipogenesis in rodents and humans by direct binding and upregulation of the sterol regulatory element-binding protein 1c (SREBP1 or SREBF1), which controls the transcription of genes involved in fatty acid (FA) biosynthesis (Schultz JR et al. 2000; Repa JJ et al. 2000; Yoshikawa T et al. 2001). The SREBF1 gene can produce two proteins, SREBP1a and SREBP1c, by use of different promoters (Hua X et al. 1995) and unique first exons (Shimomura I et al. 1997). In humans and mice, the SREBP1c is the predominant SREBF1 isoform in the liver that regulates FA metabolism (Sato R 2010; Horton JD et al. 2002; Shimomura I et al. 1997). NR1H2 & NR1H3 were shown to activate the mouse SREBF1 (SREBP1c) promoter (Repa JJ et al. 2000; Yoshikawa T et al. 2001). In cell transfection studies using human embryonic kidney 293 (HEK293) cells, expression of either NR1H2 or NR1H3 activated the SREBF1 promoter-luciferase reporter gene in a dose-dependent manner (Yoshikawa T et al. 2001). Deletion and mutation studies, as well as gel mobility shift assays, identified two LXREs in the SREBF1 promoter region that regulate expression of SREBP1c by both LXR and RXR agonists (Repa JJ et al. 2000; Yoshikawa T et al. 2001). In mice receiving oral cholesterol, T0901317 (LXR agonist) or LG268 (RXR agonist), SREBP1c mRNA levels are elevated in nearly all tissues tested (Repa JJ et al. 2000). Of note, insulin-mediated transcriptional upregulation of SREBP-1c also maps to the prominent LXRE in this gene promoter, and appears to require LXRs (Chen G. et al. 2004), as well as C/EBPβ (Tian JY et al. 2016) and BHLHE40 (Tian J et al. 2018). In human hepatoma HepG2 cells, SREBF1 mRNA and precursor protein levels were induced by treatment with 22(R)-hydroxycholesterol and 9-cis-retinoic acid, confirming that endogenous LXR:RXR activation can induce endogenous SREBF1 expression (Yoshikawa T et al. 2001). In hepatocytes NRIP1 (RIP140) was reported to act as a coactivator of NR1H2 or NR1H3-induced lipogenesis (Herzog B et al. 2007).
Where:
  NRIP1:NR1H2,3:RXR:NR1H2,3 ligand:SREBF1 gene = complex of SREBF1 gene, LXR:RXR, LXR ligand, NRIP1
PMID: 11090131, 9062340, 15266058, 29952285, 11287605, 27382175, 17684114, 11994399, 7759101, 11090130, 20541520
Leads to: step 4

(4) Expression of SREBF1 (SREBP1) regulated by NR1H2 or NR1H3
Equation: SREBF1 gene [nucleoplasm] => SREBF1-3 [endoplasmic reticulum membrane]
Activated by: NRIP1:NR1H2,3:RXR:NR1H2,3 ligand:SREBF1 gene [nucleoplasm]
The sterol regulatory element-binding protein 1 (SREBP1) is encoded by the SREBF1 gene. SREBF1 is transcribed to yield mRNA and the mRNA is translated to yield protein. The SREBF1 gene can produce two proteins, SREBP1a and SREBP1c, by use of different promoters (Hua X et al. 1995) and unique first exons (Shimomura I et al. 1997). In humans and mice, the SREBP1c is the predominant SREBF1 isoform in the liver that regulates fatty acid (FA) metabolism (Shimomura I et al. 1997; Sato R 2010; Horton JD et al. 2002). The oxysterol receptors liver X receptor alpha (LXRα, NR1H3) and LXRβ (NR1H2) were reported to mediate hepatic lipogenesis in rodents and humans by direct binding and upregulation of SREBF1 (SREBP1c) which controls the transcription of genes involved in FA biosynthesis (Schultz JR et al. 2000; Repa JJ et al. 2000; Yoshikawa T et al. 2001). NR1H2 & NR1H3 were shown to activate the mouse SREBF1 (SREBP1c) promoter (Yoshikawa T et al. 2001). In cell transfection studies using human embryonic kidney 293 (HEK293) cells, expression of either NR1H2 or NR1H3 activated the SREBF1 promoter-luciferase reporter gene in a dose-dependent manner (Yoshikawa T et al. 2001). Deletion and mutation studies, as well as gel mobility shift assays, identified two LXR response elements (LXRE) in the SREBF1c promoter region that regulate expression of SREBP1c by both LXR and RXR agonists (Repa JJ et al. 2000; Yoshikawa T et al. 2001). In mice receiving oral cholesterol, T0901317 (LXR agonist) or LG268 (RXR agonist), SREBP1c mRNA levels were elevated in nearly all tissues tested (Repa JJ et al. 2000). In human hepatoma HepG2 cells, SREBP1 mRNA and precursor protein levels were induced by treatment with 22(R)-hydroxycholesterol and 9-cis-retinoic acid, confirming that endogenous LXR:RXR activation can induce endogenous SREBP1 expression (Yoshikawa T et al. 2001). The activation of SREBF1 by NR1H2 or NR1H3 is associated with an increase in nuclear SREBP1c protein, resulting in the activation of many genes involved in lipogenesis, such as fatty acid synthase (FASN) gene, acetyl-CoA carboxylase (ACC), and stearoyl-CoA desaturase 1 (SCD1) (Yoshikawa T et al. 2001; Chen G et al. 2004). However, NR1H2, NR1H3 may activate lipogenic gene transcription directly by binding LXRE found in the promoter regions of several genes, such as FASN ( or FAS), ACCα and SCD1 (Yoshikawa T et al. 2001; Joseph SB et al. 2002; Chu K et al. 2006; Talukdar S & Hillgartner FB 2006). Mice carrying a targeted disruption in the NR1H3 (LXRα) gene were deficient in expression of FAS, SCD1, and SREBP1 (Peet DJ et al. 1998). These data demonstrate that LXR:RXR can modify the expression of genes for lipogenic enzymes directly or by regulating SREBP1c expression. Liang and colleagues genetically deleted only the SREBF-1c isoform from mice and provided these animals with the LXR agonist T0901317. These knockout mice continued to exhibit enhanced hepatic lipogenesis, albeit only about 40% that observed in ligand-treated wildtype mice, suggesting that SREBP1c is responsible for over half of LXR-associated lipogenic capacity (Liang G et al. 2002).
PMID: 16943421, 11782483, 16931873, 17684114, 20541520, 11090131, 9630215, 15266058, 9062340, 8402897, 11287605, 11790787, 11994399, 7759101, 11090130

(5) LXR, NRIP1 bind the SCD gene
Equation: LXR:RXR + LXR ligand + SCD gene + NRIP1 => NRIP1:LXR:RXR:LXR ligand:SCD gene
Takes place in: nucleoplasm
Stearoyl-CoA desaturase (SCD) is an enzyme required for the biosynthesis of oleate (C18:1) and palmitoleate (C16:1) which are the major monounsaturated fatty acids of membrane phospholipids, triglycerides and cholesterol esters (Bene H et al. 2001; Paton CM & Ntambi JM 2009). Liver X receptors (LXRα/NR1H3 and LXRβ/NR1H2) are the oxysterol receptors that were shown to regulate the expression of SCD gene in mouse liver, mouse J774 macrophages cells, human hepatoma HuH7 and human arterial endothelial cells (HAEC) (Wang Y et al. 2004; Chu K et al. 2006; Herzog B et al. 2007; Peter A et al. 2008). The evidence for the Reactome event of NR1H2,3- mediated SCD activity comes mostly from the studies with the synthetic NR1H2,3 agonist T0901317 (Chu K et al. 2006; Peter A et al. 2008). Serial deletion and point mutation analyses in reporter gene assays identified an NR1H2,3 (LXR) response element in the mouse SCD1 promoter (Chu K et al. 2006). Further, a gel mobility shift assay showed the binding of NR1H3 (LXRα):RXRA heterodimer to the LXRE-DR4 element in the promoter region of the mouse SCD1 gene (Chu K et al. 2006). The human SCD promoter structure is very similar to that of the mouse SCD1 isoform and contains conserved regulatory sequences for the binding of several transcription factors (Bene H et al. 2001). Analysis of hepatic lipogenic gene expression indicated that nuclear receptor-interacting protein 140 (RIP140 or NRIP1) was required for NR1H3 to be able to stimulate the expression of the SCD gene in WT and NRIP1 null mice after administration of T0901317 (Herzog B et al. 2007). These findings are supported by the failure of T0901317 to stimulate the expression of SCD gene in cultured human hepatoma HuH7 cells depleted of NRIP1 by siNRIP1 (Herzog B et al. 2007). Further, chromatin immunoprecipitation (ChIP) assays using HuH7 cells treated with T0901317 showed that both NR1H3 (LXRα) and NRIP1 bind directly to promoters in the vicinity of the LXRE of the NR1H2,3 target genes FAS, SREBP1c and NR1H3 (Herzog B et al. 2007). Thus, NRIP1 functions as a coactivator of NR1H2,3 and is required to stimulate expression of genes involved in lipogenesis including SCD gene. However, the function of NRIP1 as a cofactor for NR1H2,3 in liver varies according to the target genes and metabolic process, serving as a coactivator in lipogenesis but as a corepressor in gluconeogenesis (Herzog B et al. 2007). Studies performed with T0901317 in wildtype vs. NR1H3-/- (LXRα-/-) and NR1H2 (LXRβ -/-) mice suggest that SCD1 is primarily regulated by NR1H3 (Zhang X et al. 2014).
Where:
  NRIP1:LXR:RXR:LXR ligand:SCD gene = complex of LXR:RXR, LXR ligand, SCD gene, NRIP1
PMID: 16943421, 14967823, 19066317, 17684114, 18523127, 23945440, 11414710
Leads to: step 6

(6) Expression of SCD regulated by NR1H2 or NR1H3
Equation: SCD gene [nucleoplasm] => SCD [endoplasmic reticulum membrane]
Activated by: NRIP1:LXR:RXR:LXR ligand:SCD gene [nucleoplasm]
The stearoyl CoA desaturase (SCD) gene is transcribed to yield mRNA and the mRNA is translated to yield protein. SCD is an endoplasmic reticulum (ER) enzyme that catalyzes the biosynthesis of monounsaturated fatty acids (MUFAs) from saturated fatty acids that are either synthesized de novo or derived from the diet (Bene H et al. 2001; Paton CM & Ntambi JM 2009). Liver X receptors (LXRα/NR1H3 or LXRβ/NR1H2) are oxysterol receptors that regulate the gene expression of SCD. The evidence for the Reactome event of the induction of SCD gene expression by NR1H3 or NR1H2 comes from the studies with T0901317, the synthetic NR1H2,3 agonist, that has been shown to increase SCD gene expression in mouse liver and human arterial endothelial cells (HAEC) by 10- and 3-fold, respectively (Chu K et al. 2006; Peter A et al. 2008). Treatment with 22(R)-hydroxycholesterol, a natural ligand of NR1H2,3, increased the SCD activity in mouse macrophages J774 and thus supported the ability of NR1H2,3 to regulate SCD (Wang Y et al. 2004). NR1H2,3 has been presumed to regulate SCD protein level through the activation of sterol regulatory element-binding protein (SREBP1) and its consequent binding to SREBP1 binding site (SRE) (Schultz JR et al. 2000; Zhang X et al. 2014). However, studies with SREBP1c -/- mice have suggested that NR1H2,3 upregulate SCD in an SREBP1c-independent manner (Chu K et al. 2006). In HAEC cells, the NR1H2,3 activation increased SCD mRNA and protein expression, which served to protect the cells from saturated fatty acid-induced lipotoxicity, apoptosis and IL-6 and IL-8 expression (Peter A et al. 2008). Analysis of hepatic lipogenic gene expression indicated that nuclear receptor-interacting protein 140 (RIP140 or NRIP1) was required for the ability of NR1H3 to stimulate the expression of the SCD gene in WT and NRIP1 null mice after administration of T0901317 (Herzog B et al. 2007). These findings are supported by the failure of T0901317 to stimulate the expression of SCD gene in cultured human hepatoma HuH7 cells depleted of NRIP1 by siNRIP1 (Herzog B et al. 2007). 2007). Studies performed with T0901317 in wildtype vs. NR1H3-/- (LXRα-/-) and NR1H2 (LXRβ -/-) mice suggest that SCD1 is primarily regulated by NR1H3 (Zhang X et al. 2014).
PMID: 11090131, 16943421, 14967823, 19066317, 17684114, 18523127, 23945440, 11414710

(7) LXR binds the ANGPTL3 gene
Equation: ANGPTL3 gene + LXR:RXR + LXR ligand => LXR:RXR:LXR ligand:ANGPTL3 gene
Takes place in: nucleoplasm
Angiopoietin-Like 3 (ANGPTL3) is a direct target gene of the LXR:RXR heterodimer. Synthetic and endogenous oxysterol ligand administration to human HepG2 cells or mice results in increased mRNA and protein levels of ANGPTL3 (Kaplan R et al. 2003). An LXR response element (LXRE) was identified in the promoter of human ANGPTL3 which conferred ligand and receptor-specific regulation in luciferase cell reporter assays (Kaplan R et al. 2003). ANGPTL3 is a secreted protein that inhibits activity of lipoprotein lipase and endothelial lipase (Shimizugawa T et al. 2002), and the LXR-mediated upregulation of this gene
likely contributes (along with hepatic lipogenesis) to the severe hypertriglyceridemia associated with use of LXR drugs (Inaba T et al. 2003)
Where:
  LXR:RXR:LXR ligand:ANGPTL3 gene = complex of ANGPTL3 gene, LXR:RXR, LXR ligand
PMID: 12097324, 12518032, 12672813
Leads to: step 8

(8) Expression of ANGPTL3 regulated by NR1H2 or NR1H3
Equation: ANGPTL3 gene [nucleoplasm] => ANGPTL3 [extracellular region]
Activated by: LXR:RXR:LXR ligand:ANGPTL3 gene [nucleoplasm]
The angiopoietin-Like 3 (ANGPTL3) gene is transcribed to yield mRNA and the mRNA is translated to yield protein. ANGPTL3 is a direct target gene of the LXR:RXR heterodimer. Synthetic and endogenous oxysterol ligand administration to human HepG2 cells or mice results in increased mRNA and protein levels of ANGPTL3 (Kaplan R et al. 2003). An LXR response element (LXRE) was identified in the promoter of human ANGPTL3 which conferred ligand and receptor-specific regulation in luciferase cell reporter assays (Kaplan R et al. 2003). ANGPTL3 is a secreted protein that inhibits activity of lipoprotein lipase and endothelial lipase (Shimizugawa T et al. 2002), and the LXR-mediated upregulation of this gene likely contributes (along with hepatic lipogenesis) to the severe hypertriglyceridemia associated with use of LXR drugs (Inaba T et al. 2003)
PMID: 12097324, 12518032, 12672813

Participating genes (9): ANGPTL3, FASN, NR1H2, NR1H3, NRIP1, RXRA, RXRB, SCD, SREBF1